Organism: Homo sapiens
Category: Metabolite Pathway / Drug Metabolism

Summary
Valproic acid (VPA) is metabolized almost entirely in the liver, via at least there routes: glucuronidation, beta oxidation in the mitochondria, and cytochrome P450 mediated oxidation. The glucuronidation of VPA is mediated by UGT1A3, UGT1A4, UGT1A6, UGT1A8, UGT1A9, UGT1A10, UGT2B7 and UGT2B15. The key CYP-mediated reaction of the VPA metabolic pathway is the generation of 4-ene-VPA by CYP2C9, CYP2A6 and CYP2B6. These three enzymes also catalyze the formation of 4-OH-VPA and 5-OH-VPA. Moreover, CYP2A6 mediates the oxidation of VPA to 3-OH-VPA. Inside the mitochondria, the first step of oxidation is the formation of (VPA-CoA) catalyzed by medium-chain acyl-CoA synthase, followed by the conversion to 2-ene-VPA-CoA through 2-methyl-branched chain acyl-CoA dehydrogenase (ACADSB). 2-ene-VPA-CoA is further converted to 3-hydroxyl-valproyl-VPA (3-OH-VPA-CoA) by an enoyl-CoA hydratase, crotonase (ECSH1) and then 3-OH-VPA-CoA is metabolized to 3-keto-valproyl-CoA (3-oxo-VPA-CoA) through the action of 2-methyl-3-hydroxybutyryl-CoA dehydrogenase. Another route of VPA metabolism in the mitochondria includes the conversion of 4-ene-VPA to 4-ene-VPA-CoA ester catalyzed by ACADSB, followed by a beta-oxidation to form 2,4-diene-VPA-CoA ester. The latter metabolite can furthermore be conjugated to glutathione to form thiol metabolites.

Proteins
Trifunctional enzyme subunit alpha, mitochondrial (HADHA, P40939); Isovaleryl-CoA dehydrogenase, mitochondrial (IVD, P26440); UDP-glucuronosyltransferase 1-3 (UGT1A3, P35503); Peroxisomal bifunctional enzyme (EHHADH, Q08426); 3-hydroxyacyl-CoA dehydrogenase type-2 (HSD17B10, Q99714); Acyl-coenzyme A synthetase ACSM1, mitochondrial (ACSM1, Q08AH1); Cytochrome P450 2B6 (CYP2B6, P20813); Cytochrome P450 2A6 (CYP2A6, P11509); Cytochrome P450 2C9 (CYP2C9, P11712); Short/branched chain specific acyl-CoA dehydrogenase, mitochondrial (ACADSB, P45954); Trifunctional enzyme subunit beta, mitochondrial (HADHB, P55084)

Metabolites
2,3-diene-Valproic acid-CoA; 2,4-diene-Valproic acid-CoA; 2-Propyl-2,4-pentadienoic acid; 2-Propylglutaric acid; 2-Propylsuccinic acid; 2-ene-Valproic acid; 2-ene-Valproic acid CoA; 2-n-Propyl-4-oxopentanoic acid; 3-Hydroxyvalproic acid; 3-Hydroxyvalproic acid CoA; 3-Oxovalproic acid; 3-ene-Valproic acid CoA; 3-ene-valproic acid; 3-oxo-Valproic acid CoA; 4-Hydroxyvalproic acid; 4-ene-Valproic acid; 4-ene-Valproic acid CoA; 5-Hydroxyvalproic acid; Adenosine monophosphate; Adenosine triphosphate; Coenzyme A; Hydrogen Ion; NAD; NADH; NADP; NADPH; Oxygen; Pentanoyl-CoA; Propionyl-CoA; Pyrophosphate; Uridine 5'-diphosphate; Uridine diphosphate glucuronic acid; Valproic acid; Valproic acid CoA; Valproic acid glucuronide; Valproyl-dephospho-CoA; Water

Reactions and transport
1. NAD + Valproic acid => NADH + 4-ene-Valproic acid; enzyme: Cytochrome P450 2C9 (CYP2C9), Cytochrome P450 2B6 (CYP2B6), Cytochrome P450 2A6 (CYP2A6); EC 1.14.13.-; in Endoplasmic Reticulum Membrane
2. 4-ene-Valproic acid => 2-Propyl-2,4-pentadienoic acid
3. 4-ene-Valproic acid + Coenzyme A => 4-ene-Valproic acid CoA; enzyme: Short/branched chain specific acyl-CoA dehydrogenase, mitochondrial (ACADSB); EC 1.3.8.5; in Mitochondrial Matrix
4. 4-ene-Valproic acid CoA => 2,4-diene-Valproic acid-CoA; in Mitochondrial Matrix
5. Oxygen + NADPH + Valproic acid + Hydrogen Ion => Water + 3-Hydroxyvalproic acid + NADP; enzyme: Cytochrome P450 2A6 (CYP2A6); EC 1.14.13.-; in Endoplasmic Reticulum Membrane
6. 3-Hydroxyvalproic acid => 3-Oxovalproic acid
7. Oxygen + NADPH + Valproic acid + Hydrogen Ion => Water + 5-Hydroxyvalproic acid + NADP; enzyme: Cytochrome P450 2A6 (CYP2A6), Cytochrome P450 2C9 (CYP2C9), Cytochrome P450 2B6 (CYP2B6); EC 1.14.13.-; in Endoplasmic Reticulum Membrane
8. 5-Hydroxyvalproic acid => 2-Propylglutaric acid
9. Oxygen + NADPH + Valproic acid + Hydrogen Ion => Water + 4-Hydroxyvalproic acid + NADP; enzyme: Cytochrome P450 2A6 (CYP2A6), Cytochrome P450 2C9 (CYP2C9), Cytochrome P450 2B6 (CYP2B6); EC 1.14.13.-; in Endoplasmic Reticulum Membrane
10. 4-Hydroxyvalproic acid => 2-n-Propyl-4-oxopentanoic acid
11. 2-n-Propyl-4-oxopentanoic acid => 2-Propylsuccinic acid
12. Valproic acid => 3-ene-valproic acid
13. Valproic acid => 2-ene-Valproic acid
14. 2-ene-Valproic acid => 3-Hydroxyvalproic acid
15. Valproic acid + Uridine diphosphate glucuronic acid => Uridine 5'-diphosphate + Valproic acid glucuronide; enzyme: UDP-glucuronosyltransferase 1-3 (UGT1A3); EC 2.4.1.17; in Endoplasmic Reticulum Lumen
16. Coenzyme A + Valproic acid + Adenosine triphosphate => Adenosine monophosphate + Valproic acid CoA + Pyrophosphate; enzyme: Acyl-coenzyme A synthetase ACSM1, mitochondrial (ACSM1); EC 6.2.1.2; in Mitochondrial Matrix
17. Valproic acid CoA + NAD => 2-ene-Valproic acid CoA + NADH; enzyme: Short/branched chain specific acyl-CoA dehydrogenase, mitochondrial (ACADSB), Isovaleryl-CoA dehydrogenase, mitochondrial (IVD); EC 1.3.8.4; in Mitochondrial Matrix
18. 2-ene-Valproic acid CoA + Water => 3-Hydroxyvalproic acid CoA; enzyme: Peroxisomal bifunctional enzyme (EHHADH); in Peroxisome
19. 3-Hydroxyvalproic acid CoA => Pentanoyl-CoA; enzyme: Trifunctional enzyme, mitochondrial (HADHA, HADHB); in Mitochondrion
20. 3-Hydroxyvalproic acid CoA => Propionyl-CoA; enzyme: Trifunctional enzyme, mitochondrial (HADHA, HADHB); in Mitochondrion
21. 3-Hydroxyvalproic acid CoA + NADH => 3-oxo-Valproic acid CoA + NAD; enzyme: 3-hydroxyacyl-CoA dehydrogenase type-2 (HSD17B10); in Mitochondrial Matrix
22. 2-ene-Valproic acid CoA => 3-ene-Valproic acid CoA; in Mitochondrion
23. 3-ene-Valproic acid CoA => 2,3-diene-Valproic acid-CoA; in Mitochondrion
24. Valproic acid CoA => Valproyl-dephospho-CoA; in Mitochondrion

Regulation
Activation (+): 2,4-diene-Valproic acid-CoA [Mitochondrial Matrix]; Hepatotoxicity; 3-oxo-Valproic acid CoA [Mitochondrial Matrix]

Linked pathways
Hepatotoxicity

References
PMID 8168173, PMID 1676665, PMID 21843514, PMID 1988037, PMID 2112956, PMID 14597963, PMID 16945988, PMID 9353388, PMID 17687269, PMID 18838507, PMID 15761113, PMID 9409631, PMID 2726448, PMID 2748347, PMID 2827463, PMID 3697070

Pathway: Valproic Acid Metabolism Pathway (SMP0000635, PW000611)